Neurogenic and Neurotrophic Effects of BDNF Peptides in Mouse Hippocampal Primary Neuronal Cell Cultures
Neurogenic and Neurotrophic Effects of BDNF Peptides in Mouse Hippocampal Primary Neuronal Cell Cultures. Maria del Carmen Cardenas-Aguayo, et al. PLoS One. 2013;8(1):e53596. PMC3539976, F9

BDNF peptides B-5 and B-3 may interact with or compete for the binding site of BDNF to its transmembrane receptor TrkB. Depending on the concentration or the cellular state or condition (i.e. during stress, like in the presence of H2O2), the peptides could act as partial agonists or partial antagonists. Fig. 8A shows the partial agonistic role of the peptides. In this case, the peptides favor the activation of the TrkB receptor, and in the presence of BDNF, they synergize with it. Once the TrkB receptor gets activated, it is dimerized and autophosphorylated (one of the residues that gets phosphorylated is the Tyr 706) and the signal is transduced. The cascades that could be activated by the peptides include the differentiation pathway through MAPK and pCREB regulating gene expression of markers of neuronal phenotype and plasticity, and also the expression of BDNF and TrkB, giving the possibility of a feedback mechanism. The other cascade that could be activated by the peptides is the survival one, in which PI3K and AKT participate to enhance survival and inhibit cell death. Fig. 8B represents the partial antagonistic role of the peptides where the peptides compete with BDNF for the activation of the receptor blocking the TrkB activation by BDNF and its signal transduction pathway. The sites where the TrkB inhibitor K252a and the protein synthesis inhibitor CHX can block the pathway are shown with a grey and red bar, respectively.

Automatic matches of the figure's words to Homo sapiens gene names (unchecked): PIK3R4, MAPK12, ATF2, MAP2K3, MAPK13, PIK3R5, MAPK14, CREM, PIK3CA, MAPK3, MAPK10, MAPK8, MAPK11, PIK3CB, CREB3L4, MAP2K2, PIK3R6, MAPK1, MAP2K6, CREB3L3, MAPK9, CREB1, CREB3, MAP2K7, MAP2K4, AKT3, MAP2K5, ATF1, CREB3L2, TUBB4A, AKT2, AKT1, CREB3L1, CREB5, MAP2K1, BDNF, PIK3CD, PIK3R3, BHLHE22, NTRK2, PIK3CG
